Characteristics of leukemic stem cells in acute leukemia and potential targeted therapies for their specific eradication
Characteristics of leukemic stem cells in acute leukemia and potential targeted therapies for their specific eradication . Quinty Hansen, et al. Cancer Drug Resist. 2022;5(2):344-367. PMC9255252, F1

Intracellular signaling pathways dysregulated in AML LSCs, including agents recently used in clinical trials inhibiting pathway activity. (A) JAK/STAT signaling pathway. Therapeutic agents either target elevated JAK1/2 levels or constitutively active STAT3. (B) NF-κB signaling pathway. Therapeutic agents recently used in clinical trials directly inhibit the constitutively activated NF-κB. (C) Wnt/β-catenin signaling pathway. Therapeutic targets prevent constitutive activation by inhibiting the interaction between β-catenin and CBP or TCF. (D) Hh signaling pathway. Small molecule inhibitors target Smoothened (Smo), decreasing pathway activation. (E) Notch signaling pathway. There are currently no clinical trials inhibiting or activating the Notch pathway as a treatment in AML patients. Created with BioRender.com. AML: Acute myeloid leukemia; LSCs: leukemic stem cells; JAK/STAT: Janus kinase/signal transducer and activator of transcription; NF-κB: nuclear factor-kappa B; CBP: CREB-binding protein; TCF: T-cell factor; Hh: Hedgehog.

Candidate Homo sapiens genes, from OCR of the figure and alias matching: JAK1, JAK2, APC, SUFU, GLI2
